SynGO synapse annotation of Stx1a
GO-CAM causal activity model. Organism: Rattus norvegicus.
Rationale: The authors demonstrate that major pool of syntaxin 1 recycle with synaptic vesicles (SVs). Immunoisolation of SVs with synaptophysin and syntaxin 1 specific antibodies show that the most of the SVs contain syntaxin 1. Furthermore, the data suggests that syntaxin 1 is an integral membrane component of SVs (Fig. 3) The biochemical findings are confirmed by immunogold electron microscopy on purified SVs (Fig. 5) 2/9/2017 Pim - Based on the known transmembrane topology of the protein, the "integral component of ... membrane" term was chosen.. Experimental description: Materials and Methods: Subcellular Fractionation Synaptic vesicles were purified from isolated nerve terminals essentially as described (Nagy et al., 1976; Huttner et al., 1983) using chromatography on controlled pore glass beads as a final purification step. Preparation of immunobeads and immunoisolation of organelles followed published proce- dures (Burger et al., 1989; Walch-Solimena et al., 1993). Clathrin-coated vesicles were purified from nerve terminals as described (Maycox et al., 1992). In addition, see legends of fig. 1, 2 and 4 2/9/2017 Pim - Literal: "Syntaxin and SNAP-25 are present on highly purified synaptic vesicles isolated from rat brain. "

Annotated activities:
1. activity of Stx1a [cell fractionation, direct assay, electron microscopy, immunodetection assay, qualitative western immunoblotting: PMID 7860636]
   occurs in: synaptic vesicle membrane (part of brain) [PMID 7860636]

Gene products: Stx1a